3,7,12-trihydroxycholestan-26-oic acid
Mus musculus, Comparative Toxicogenomics Database, MeSH C022069

Effects on cell and tissue processes:
- [Zearalenone affects metabolic process] which results in increased abundance of 3,7,12-trihydroxycholestan-26-oic acid, in Liver (PMID 34537261)
